Biosynthesis of nidulanin A in Aspergillus nidulans FGSC A4

Organism: Aspergillus nidulans FGSC A4 (NCBI taxon 227321)
Biosynthetic class: NRPS, Type I
Locus: BN001308.1, positions 1017270-1047696
Annotation: completeness unknown, quality questionable.

Compounds
- nidulanin A

Assembly line
Modules named Unk have no recorded position, so they may be out of order or listed twice.
Module Unk01 on ANIA_01242 (NRPS type1): adenylation selecting phenylalanine [Structure-based inference [PMID 23248299]]
Module Unk02 on ANIA_01242 (NRPS type1): adenylation selecting kynurenine [Structure-based inference [PMID 23248299]]
Module Unk03 on ANIA_01242 (NRPS type1): adenylation selecting valine [Structure-based inference [PMID 23248299]]
Module Unk04 on ANIA_01242 (NRPS type1): adenylation selecting valine [Structure-based inference [PMID 23248299]]

Genes, in cluster order
- ANIA_01243 (CBF87867.1): MFS multidrug transporter, putative (AFU_orthologue; AFUA_1G10370). predicted role: transport
- ANIA_01242 (CBF87869.1): nonribosomal peptide synthase, putative (Eurofung). predicted role: biosynthetic; domain order AMP-binding - PP-binding - Epimerization - Condensation_DCL - AMP-binding - AMP-binding - PCP - Condensation_DCL - AMP-binding - PP-binding - Condensation_DCL - PCP - Condensation_DCL - PP-binding
- ANIA_01241 (CBF87870.1): conserved hypothetical protein
- ANIA_01240 (CBF87872.1): ABC multidrug transporter (Eurofung). predicted role: transport

References: PMID 23248299